Purine metabolism (SABIO-RK pathway) (part 2 of 2)

98. Phosphate + Adenosine <-> Adenine + alpha-D-Ribose 1-phosphate
   purine-nucleoside phosphorylase (EC 2.4.2.1): Mycobacterium smegmatis; Pyrococcus furiosus mtnP (Q8U4Q8)
   S-methyl-5'-thioadenosine phosphorylase (EC 2.4.2.28): Mycobacterium smegmatis; Pyrococcus furiosus mtnP (Q8U4Q8)
   S-methyl-5'-thioinosine phosphorylase (EC 2.4.2.44): Pseudomonas aeruginosa PA3004 (Q9HZK1)
99. H2O + Adenosine <-> Adenine + D-Ribose
100. Phosphate + Adenosine <-> Adenine + D-Ribose 1-phosphate
   S-methyl-5'-thioadenosine phosphorylase (EC 2.4.2.28): Homo sapiens MTAP (Q13126)
   purine-nucleoside phosphorylase (EC 2.4.2.1): Bacillus subtilis deoD (O34925); Escherichia coli; Homo sapiens LACC1 (Q8IV20)
101. H2O + Inosine <-> Hypoxanthine + D-Ribose
102. Phosphate + Inosine <-> Hypoxanthine + alpha-D-Ribose 1-phosphate
   S-methyl-5'-thioadenosine phosphorylase (EC 2.4.2.28): Pyrococcus furiosus mtnP (Q8U4Q8)
   purine-nucleoside phosphorylase (EC 2.4.2.1): Bos taurus PNP (P55859); Escherichia coli; Homo sapiens PNP (P00491); Mycobacterium smegmatis; Oryctolagus cuniculus G1SN21; Plasmodium falciparum PNP (Q8I3X4); Salmonella typhimurium deoD (Q8ZJV7)
   activators (+): 1,4-Dithiothreitol; Guanine
   inhibitors (-): 5,5'-Dithiobis(2-nitrobenzoic acid); DADMe-Immucillin-G; Deoxyguanosine; Guanine; Guanosine
103. ATP + Inosine <-> ADP + IMP
104. Phosphate + Inosine <-> Hypoxanthine + D-Ribose 1-phosphate
   purine-nucleoside phosphorylase (EC 2.4.2.1): Bos taurus; Homo sapiens LACC1 (Q8IV20)
   S-methyl-5'-thioinosine phosphorylase (EC 2.4.2.44): Pseudomonas aeruginosa PA3004 (Q9HZK1)
   inhibitors (-): 8-Aminoguanosine; Guanine arabinoside
105. NAD+ + H2O + Hypoxanthine <-> NADH + H+ + Xanthine
   xanthine dehydrogenase (EC 1.17.1.4): Glycine max
106. H2O + O2 + Hypoxanthine <-> Xanthine + H2O2
107. NADP+ + Hypoxanthine <-> H+ + NADPH + Xanthine
   enzyme (EC ): Clostridium purinolyticum
   inhibitors (-): Adenine
108. 1-(5-Phospho-D-ribosyl)-5-amino-4-imidazolecarboxylate <-> CO2 + Aminoimidazole ribotide
   5-(carboxyamino)imidazole ribonucleotide mutase (EC 5.4.99.18): Escherichia coli purE (P0AG18)
109. Phosphate + Deoxyguanosine <-> Guanine + 2-Deoxy-D-ribose 1-phosphate
   purine-nucleoside phosphorylase (EC 2.4.2.1): Homo sapiens PNP (P00491); Oryctolagus cuniculus
110. ATP + Deoxyguanosine <-> ADP + dGMP
   deoxycytidine kinase (EC 2.7.1.74): Homo sapiens DCK (P27707)
   adenosine kinase (EC 2.7.1.20): Homo sapiens ADK (P55263)
   deoxyguanosine kinase (EC 2.7.1.113): Bacillus subtilis dgk (P37530); Bos taurus DGUOK (Q2KIN2); Dictyostelium discoideum dgk (Q54UT2); Homo sapiens DGUOK (Q16854); Lactobacillus acidophilus; Lactobacillus johnsonii LJ_1825 (Q74HC2), LJ_1824 (Q74HC3); Mus musculus Dguok (Q9QX60); Mycoplasma mycoides dGUOK (Q93IG4); Rattus norvegicus; Staphylococcus aureus dgk (Q0H0G8)
   deoxynucleoside kinase (EC 2.7.1.145): Bombyx mori Q9BKL3; Drosophila melanogaster dnk (Q9XZT6); Xenopus laevis tk2.S (Q8UVZ9)
   activators (+): 2'-Deoxycytidine
   inhibitors (-): 2'-Deoxycytidine; 2'-Deoxyguanosine 5'-adenosine 5'''-P1,P4-tetraphosphate; 2'-Deoxyguanosine 5'-adenosine 5'''-P1-P4-tetraphosphate; 8-Azido-Ade; D-2'-Deoxycarbocyclic guanosine; Deoxyadenosine; Deoxyinosine; Guanine arabinoside; L-2'-Deoxycarbocyclic guanosine; Thymidine; dGTP
   cofactors: Mg2+
111. ATP + dGMP <-> ADP + dGDP
   guanylate kinase (EC 2.7.4.8): Arabidopsis thaliana GK-1 (P93757); Homo sapiens GUK1 (Q16774)
112. H2O + dGMP <-> Phosphate + Deoxyguanosine
   5'-nucleotidase (EC 3.1.3.5): Escherichia coli; Homo sapiens; Rattus norvegicus Nt5c3b (Q6AYP7)
   nucleotidase (EC 3.1.3.31): Homo sapiens; Rattus norvegicus
   acid phosphatase (EC 3.1.3.2): Escherichia coli aphA (P0AE22)
   5'-deoxynucleotidase (EC 3.1.3.89): Saccharomyces cerevisiae YGK1 (P53144)
   activators (+): Mg2+; Na+
   cofactors: Co2+
113. alpha-D-Ribose 1-phosphate <-> alpha-D-Ribose 5-phosphate
   phosphopentomutase (EC 5.4.2.7): Homo sapiens PGM1 (P36871), PGM2 (Q96G03); Saccharomyces cerevisiae PRM15 (Q03262)
   phosphoglucomutase (EC 5.4.2.2): Homo sapiens PGM1 (P36871)
   inhibitors (-): alpha-D-Glucose 1-phosphate
   cofactors: Mg2+; alpha-D-Glucose 1,6-bisphosphate
114. H+ + 5-Hydroxy-2-oxo-4-ureido-2,5-dihydro-1H-imidazole-5-carboxylate <-> CO2 + (S)(+)-Allantoin
115. H+ + 5-Hydroxy-2-oxo-4-ureido-2,5-dihydro-1H-imidazole-5-carboxylate <-> CO2 + (R)(-)-Allantoin
116. H2O + Adenine <-> NH3 + Hypoxanthine
   adenine deaminase (EC 3.5.4.2): Aspergillus nidulans aah1 (Q8X1T6); Helicobacter pylori
117. H2O + (S)(+)-Allantoin <-> Allantoate
   allantoinase (EC 3.5.2.5): Arabidopsis thaliana; Escherichia coli allB (P77671); Glycine max
   inhibitors (-): 1,4-Dithiothreitol
   cofactors: Co2+; Ni2+; Zn2+
118. (S)(+)-Allantoin <-> (R)(-)-Allantoin
119. H2O + Allantoate <-> CO2 + NH3 + Ureidoglycine
   allantoate deiminase (EC 3.5.3.9): Glycine max; Oryza sativa
120. H2O + Allantoate <-> Urea + (-)-Ureidoglycolate
   allantoicase (EC 3.5.3.4): Burkholderia cepacia alc (Q39F96); Chlamydomonas reinhardtii EZY3 (P82678); Xenopus laevis allc (Q9W6S5)
   inhibitors (-): Acetopyruvate; Benzoylpyruvate; Glyoxylate; Maleamate; N-Ac-Phe-pyruvate; NH4+
121. H2O + Ureidoglycine <-> NH3 + (-)-Ureidoglycolate
122. H2O + (-)-Ureidoglycolate <-> CO2 + 2 NH3 + Glyoxylate
   ureidoglycolate amidohydrolase (EC 3.5.1.116): Glycine max; Oryza sativa
123. NAD+ + (-)-Ureidoglycolate <-> NADH + H+ + Oxalureate
124. (-)-Ureidoglycolate <-> Urea + Glyoxylate
   ureidoglycolate lyase (EC 4.3.2.3): Burkholderia cepacia Bcep18194_B0137 (Q39BA7); Cicer arietinum; Phaseolus vulgaris
   allantoicase (EC 3.5.3.4): Burkholderia cepacia alc (Q39F96)
   inhibitors (-): (S)-Benzoyl-alpha-hydroxyglycine; Acetopyruvate; Benzoylpyruvate; Maleamate; N-Ac-Phe-pyruvate
   cofactors: Asparagine; Mn2+
125. NADP+ + (-)-Ureidoglycolate <-> H+ + NADPH + Oxalureate
126. ATP + GDP <-> ADP + GTP
   nucleoside-diphosphate kinase (EC 2.7.4.6): Acanthamoeba polyphaga mimivirus NDK (Q5UQL3); Homo sapiens; Rattus norvegicus Nme2 (P19804), Nme1 (Q05982); Saccharomyces cerevisiae YNK1 (P36010)
   cofactors: Mg2+
127. H2O + P1,P4-Bis(5'-adenosyl) tetraphosphate <-> ATP + AMP
   bis(5'-nucleosyl)-tetraphosphatase (asymmetrical) (EC 3.6.1.17): Caenorhabditis elegans ndx-4 (Q9U2M7); Deinococcus radiodurans DR_2356 (Q9RRX6); Homo sapiens NUDT2 (P50583)
   Hydrolases (EC 3): Homo sapiens APTX (Q7Z2E3)
   In phosphorous-containing anhydrides (EC 3.6.1): Arabidopsis thaliana NUDT26 (Q9CAF2)
   8-oxo-dGTP diphosphatase (EC 3.6.1.55): Arabidopsis thaliana NUDT25 (Q9C6Z2)
   bis(5'-adenosyl)-triphosphatase (EC 3.6.1.29): Saccharomyces cerevisiae
   inhibitors (-): Double-stranded DNA; Single-stranded DNA
   cofactors: Mg2+
128. Phosphate + Deoxyinosine <-> Hypoxanthine + 2-Deoxy-D-ribose 1-phosphate
   purine-nucleoside phosphorylase (EC 2.4.2.1): Bos taurus; Escherichia coli; Homo sapiens PNP (P00491); Salmonella typhimurium
   inhibitors (-): Deoxyguanosine; Guanosine
129. H2O + GTP <-> Phosphate + GDP
   acid phosphatase (EC 3.1.3.2): Homo sapiens ACP5 (P13686); Solanum lycopersicum P83379, P83380
   sulfate adenylyltransferase (EC 2.7.7.4): Escherichia coli cysD (P21156), cysN (P23845)
   small monomeric GTPase (EC 3.6.5.2): Streptococcus pneumoniae era (P0A3C4)
   nucleoside-triphosphatase (EC 3.6.1.15): Homo sapiens NTPCR (Q9BSD7); SARS coronavirus
   Acting on GTP to facilitate cellular and subcellular movement (EC 3.6.5): Escherichia coli era (P06616); Homo sapiens HRAS (P01112); Mus musculus Gbp3 (Q61107); Rattus norvegicus Gnai1 (P10824), ADRA2A (P18871); Streptococcus mutans era (P37214)
   Metalloendopeptidases (EC 3.4.24): Escherichia coli ftsH (P0AAI3)
   In phosphorous-containing anhydrides (EC 3.6.1): Escherichia coli rsgA (P39286)
   heterotrimeric G-protein GTPase (EC 3.6.5.1): Rattus norvegicus Gnai2 (P04897)
   signal-recognition-particle GTPase (EC 3.6.5.4): Homo sapiens MMAA (Q8IVH4); Mycobacterium tuberculosis ftsY (P9WGD9); Semliki forest virus P08411
   adenosinetriphosphatase (EC 3.6.1.3): Helicobacter pylori HP_1079 (O25711)
   RNA helicase (EC 3.6.4.13): Bamboo mosaic virus O37174
   tRNAMet cytidine acetyltransferase (EC 2.3.1.193): Escherichia coli tmcA (P76562)
   protein-synthesizing GTPase (EC 3.6.5.3): Sulfolobus solfataricus hflX (Q980M3)
   activators (+): AMP; Acetyl-CoA; Diphosphate; tRNA(Met)
   inhibitors (-): Mg2+
   cofactors: Mg2+; Mn2+
130. ATP + AMP <-> 2 ADP
   adenylate kinase (EC 2.7.4.3): Arabidopsis thaliana ADK1 (O82514), ADK2 (Q9FK35); Bacillus subtilis adk (P16304); Bordetella pertussis adk (J7RC67); Bos taurus AK2 (P08166), AK4 (Q0VCP1); Cyprinus carpio ak1 (P12115); Escherichia coli adk (P69441); Gallus gallus AK1 (P05081); Geobacillus stearothermophilus adk (P27142); Homo sapiens AK1 (P00568), AK7 (Q96M32), AK8 (Q96MA6); Oryctolagus cuniculus; Penicillium chrysogenum ADK1 (B6GZ61); Saccharomyces cerevisiae ADK1 (P07170)
   nucleoside-triphosphate---adenylate kinase (EC 2.7.4.10): Bos taurus AK3 (P08760); Homo sapiens AK4 (P27144)
   guanylate kinase (EC 2.7.4.8): Arabidopsis thaliana GK-1 (P93757)
   nucleoside-phosphate kinase (EC 2.7.4.4): Homo sapiens AK9 (Q5TCS8)
   inhibitors (-): 3'-O-(4-Benzoyl)benzoyl ATP; Bis(5'-adenosyl) pentaphosphate
   cofactors: Mg2+
131. H2O + AMP <-> Phosphate + Adenosine
   enzyme (EC ): Methanocaldococcus jannaschii patS (Q58378)
   5'-nucleotidase (EC 3.1.3.5): Boophilus microplus P52307; Bos taurus NT5E (Q05927); Drosophila melanogaster cN-IIIB (Q9W197); Escherichia coli ushA (P07024); Helicobacter pylori hppA (Q6UC93); Homo sapiens ACP3 (P15309), NT5C3B (Q969T7), NT5C1B (Q96P26); Mus musculus Nt5c1b (Q91YE9); Mycoplasma arthritidis; Mycoplasma fermentans; Mycoplasma pulmonis MYPU_0550 (Q98RF4); Rattus norvegicus Nt5c3b (Q6AYP7)
   alkaline phosphatase (EC 3.1.3.1): Homo sapiens ALPI (P09923)
   Phosphoric monoester hydrolases (EC 3.1.3): Mus musculus Mdp1 (Q9D967)
   acid phosphatase (EC 3.1.3.2): Escherichia coli aphA (P0AE22); Glycine max PAP (Q09131); Ipomoea batatas PAP1 (Q9SE00); Phaseolus vulgaris P80366
   activators (+): ADP; CoCl2; Cu2+; Mg2+
   inhibitors (-): ATP; Agglutinin; Co2+; Concanavalin A; IMP; Ni2+; Zn2+
   cofactors: Fe3+; Mg2+; Mn2+; Zn2+
132. ATP + ADP <-> Phosphate + P1,P4-Bis(5'-adenosyl) tetraphosphate
   ATP adenylyltransferase (EC 2.7.7.53): Mycobacterium tuberculosis Rv2613c (P9WMK9)
133. H2O + dAMP <-> Phosphate + Deoxyadenosine
   5'-nucleotidase (EC 3.1.3.5): Escherichia coli; Homo sapiens; Rattus norvegicus
   nucleotidase (EC 3.1.3.31): Homo sapiens; Rattus norvegicus
   acid phosphatase (EC 3.1.3.2): Escherichia coli aphA (P0AE22)
   5'-deoxynucleotidase (EC 3.1.3.89): Saccharomyces cerevisiae YGK1 (P53144)
   cofactors: Co2+
134. ATP + GTP <-> AMP + Guanosine 3'-diphosphate 5'-triphosphate
   GTP diphosphokinase (EC 2.7.6.5): Mycobacterium tuberculosis relA (P9WHG9); Streptococcus equisimilis relA (Q54089)
   activators (+): Ribosome; mRNA; tRNA
   cofactors: Mg2+; Mn2+
135. H2O + GTP <-> Diphosphate + GMP
   In phosphorous-containing anhydrides (EC 3.6.1): Arabidopsis thaliana NUDT1 (Q9CA40)
   nucleoside-triphosphate diphosphatase (EC 3.6.1.9): Methanocaldococcus jannaschii MJ0226 (Q57679); Mus musculus Enpp1 (P06802)
   8-oxo-dGTP diphosphatase (EC 3.6.1.55): Escherichia coli mutT (P08337)
   ATP diphosphatase (EC 3.6.1.8): Mycobacterium smegmatis; Mycobacterium tuberculosis mazG (P96379)
   GTP cyclohydrolase II (EC 3.5.4.25): Escherichia coli ribA (P0A7I7)
   activators (+): Mg2+
   cofactors: Mg2+
136. ATP + Deoxyadenosine <-> ADP + dAMP
   deoxycytidine kinase (EC 2.7.1.74): Homo sapiens DCK (P27707); Macaca fascicularis; Mus musculus
   adenosine kinase (EC 2.7.1.20): Homo sapiens ADK (P55263)
   deoxyadenosine kinase (EC 2.7.1.76): Dictyostelium discoideum dak (Q54YL2); Homo sapiens; Lactobacillus acidophilus Q7M0X4; Lactobacillus johnsonii LJ_1825 (Q74HC2), LJ_1824 (Q74HC3); Mycoplasma mycoides dGUOK (Q93IG4); Rattus norvegicus; Staphylococcus aureus dak (Q0H0H0)
   deoxynucleoside kinase (EC 2.7.1.145): Bombyx mori Q9BKL3; Drosophila melanogaster dnk (Q9XZT6); Xenopus laevis tk2.S (Q8UVZ9)
   deoxyguanosine kinase (EC 2.7.1.113): Bos taurus DGUOK (Q2KIN2); Dictyostelium discoideum dgk (Q54UT2)
   inhibitors (-): 2',2'-Difluorodeoxycytidine; 2'-Deoxy-3'-thiacytidine; 2'-Deoxyadenonosine 5'-adenosine 5'''-P1,P4-tetraphosphate; 2'-Deoxycytidine; 2-Chloro-2'-deoxyadenosine; 8-Azido-Ade; Cytarabine; Deoxyguanosine; P3-[(6-Aminohex-1-yl)-phosphoryl]-dATP; Thymidine; Zalcitabine; dATP; dGTP
   cofactors: Mg2+
137. H2O + GDP <-> Phosphate + GMP
   acid phosphatase (EC 3.1.3.2): Homo sapiens ACP5 (P13686)
   8-oxo-dGTP diphosphatase (EC 3.6.1.55): Escherichia coli mutT (P08337)
   cofactors: Mg2+
138. ATP + Adenylylsulfate <-> P1,P4-Bis(5'-adenosyl) tetraphosphate + Sulfate
139. ATP + dAMP <-> ADP + dADP
   adenylate kinase (EC 2.7.4.3): Escherichia coli adk (P69441); Gallus gallus AK1 (P05081); Homo sapiens AK1 (P00568), AK7 (Q96M32), AK8 (Q96MA6)
   (deoxy)adenylate kinase (EC 2.7.4.11): Homo sapiens
   nucleoside-phosphate kinase (EC 2.7.4.4): Homo sapiens AK9 (Q5TCS8)
   nucleoside-triphosphate---adenylate kinase (EC 2.7.4.10): Homo sapiens AK4 (P27144)
140. H2O + 3'-Phosphoadenylyl sulfate <-> Adenosine 3',5'-bisphosphate + Sulfate
141. ADP + H2O <-> Phosphate + AMP
   acid phosphatase (EC 3.1.3.2): Glycine max PAP (Q09131); Homo sapiens ACP5 (P13686); Ipomoea batatas PAP1 (Q9SE00); Lupinus luteus; Musa acuminata; Phaseolus vulgaris P80366
   enzyme (EC ): Methanocaldococcus jannaschii patS (Q58378)
   Mn2+-dependent ADP-ribose/CDP-alcohol diphosphatase (EC 3.6.1.53): Rattus norvegicus Adprm (Q5M886)
   nucleoside-triphosphatase (EC 3.6.1.15): Homo sapiens NTPCR (Q9BSD7)
   apyrase (EC 3.6.1.5): Bos taurus ENTPD1 (O18956); Gallus gallus; Homo sapiens ENTPD3 (O75355), ENTPD1 (P49961), ENTPD8 (Q5MY95), ENTPD2 (Q9Y5L3); Mus musculus Entpd1 (P55772), Entpd3 (Q8BFW6), Entpd8 (Q8K0L2); Rattus norvegicus Entpd8 (Q5DRK1); Sus scrofa ENTPD1 (Q9MYU4)
   Phosphoric monoester hydrolases (EC 3.1.3): Escherichia coli cca (P06961)
   Phosphoric diester hydrolases (EC 3.1.4): Homo sapiens
   activators (+): Mn2+; Ni2+
   inhibitors (-): 1-Naphthol-3,6-disulfonic acid; ATP; Azide; Suramin; beta,gamma-Imido-ATP
   cofactors: Ca2+; Fe3+; Mg2+; Mn2+; Zn2+
142. H2O + AMP <-> Adenine + D-Ribose 5-phosphate
143. ATP + ADP <-> ATP + ADP
   nucleoside-diphosphate kinase (EC 2.7.4.6): Rattus norvegicus Nme2 (P19804), Nme1 (Q05982); Saccharomyces cerevisiae
144. Diphosphate + AMP <-> Adenine + 5-Phospho-alpha-D-ribose 1-diphosphate
   adenine phosphoribosyltransferase (EC 2.4.2.7): Escherichia coli apt (P69503); Homo sapiens APRT (P07741); Mycoplasma mycoides apt (Q6MTD4); Rattus norvegicus Aprt (P36972); Triticum aestivum APT1 (Q43199)
   inhibitors (-): Deoxyadenosine; Deoxyinosine; Dipyridamole; Guanosine
   cofactors: Mg2+
145. H+ + NADPH + O2 <-> NADP+ + H2O2
   enzyme (EC ): Clostridium purinolyticum
   NAD(P)H oxidase (EC 1.6.3.1): Homo sapiens DUOX2 (Q9NRD8), DUOX1 (Q9NRD9); Pseudomonas fluorescens hapE (Q93TJ5); Pyrococcus horikoshii
   F-actin monooxygenase (EC 1.14.13.225): Homo sapiens MICAL1 (Q8TDZ2); Mus musculus Mical1 (Q8VDP3)
   activators (+): Arachidonate; Linoleate
   inhibitors (-): 2,3-Dihydroxybenzoate; 2,4,6-Trihydroxybenzoate; 2,5-Dihydroxybenzoate; 2-Benzylbenzoate; 3-Chlorobenzoate; 3-Hydroxybenzoate; 4-Aminobenzoate; 4-Benzylbenzoate; 4-Hydroxybenzoate; Benzoate; DL-Dopa; Epigallocatechin 3-gallate; Furosemide; Glycerol; L-Lysine; L-Tyrosine; Nalpha-Tosyl-L-lysine chloromethyl ketone; Putrescine; Terephthalate; m-Methylbenzoate
   cofactors: FAD
146. ATP + H2O <-> ADP + Phosphate
   acid phosphatase (EC 3.1.3.2): Glycine max PAP (Q09131); Homo sapiens ACP5 (P13686); Ipomoea batatas PAP1 (Q9SE00); Lupinus luteus; Musa acuminata; Phaseolus vulgaris P80366; Solanum lycopersicum P83379, P83380
   adenosinetriphosphatase (EC 3.6.1.3): Bacillus subtilis; Clostridium thermocellum Cthe_2577 (A3DIJ8); Enterococcus hirae; Gallus gallus; Helicobacter pylori; Methanocaldococcus jannaschii; Mycoplasma hominis oppA (D1J7T8); Rattus norvegicus Atad1 (Q505J9); Saccharomyces cerevisiae HSP104 (P31539); Salmo salar
   hexokinase (EC 2.7.1.1): Saccharomyces cerevisiae HXK2 (P04807)
   glucokinase (EC 2.7.1.2): Homo sapiens GCK (P35557)
   H+-transporting two-sector ATPase (EC 7.1.2.2): Bacillus PS3 atpD (P07677), atpA (P09219); Bacillus megaterium; Bacillus subtilis atpA (P37808), atpD (P37809), atpG (P37810), atpH (P37811), atpC (P37812); Enterococcus faecium; Lactobacillus casei; Lactococcus lactis; Saccharomyces cerevisiae; Streptococcus milleri; Streptococcus mutans atpE (P95783), atpB (P95784), atpF (P95785), atpH (P95786), atpA (P95787), atpG (P95788), atpD (P95789), atpC (P95790); Streptococcus salivarius; Streptococcus sanguis
   N-acylneuraminate-9-phosphatase (EC 3.1.3.29): Homo sapiens NANP (Q8TBE9)
   enzyme (EC ): Homo sapiens ABCG2 (Q9UNQ0); Methanocaldococcus jannaschii patS (Q58378); Oncorhynchus mykiss ABCG2 (A8IJF9)
   myosin ATPase (EC 5.6.1.8): Oryctolagus cuniculus
   In phosphorous-containing anhydrides (EC 3.6.1): Escherichia coli purK (P09029), purT (P33221), rsgA (P39286); Hepatitis C virus (isolate 1); Homo sapiens RHOBTB3 (O94955); Oryctolagus cuniculus EIF4A1 (P29562); Rattus norvegicus; Saccharomyces cerevisiae TIF1 (P10081)
   chaperonin ATPase (EC 5.6.1.7): Escherichia coli groEL (P0A6F5), groES (P0A6F9)
   nucleoside-triphosphatase (EC 3.6.1.15): Bacteriophage phi-13; Bacteriophage phi-6; Bacteriophage phi-8; Homo sapiens NTPCR (Q9BSD7); SARS coronavirus
   non-chaperonin molecular chaperone ATPase (EC 3.6.4.10): Escherichia coli clpB (P63284); Pseudomonas aeruginosa amiB (Q51416); Saccharomyces cerevisiae HSP104 (P31539)
   RNA helicase (EC 3.6.4.13): Bamboo mosaic virus O37174; Homo sapiens DDX39B (Q13838); Saccharomyces cerevisiae C7GTW8, DED1 (P06634), DBP3 (P20447), HCA4 (P20448), ROK1 (P45818), HAS1 (Q03532)
   DNA helicase (EC 3.6.4.12): Escherichia coli uvrD (P03018); Homo sapiens PIF1 (Q9H611), RAD54L2 (Q9Y4B4); Saccharomyces cerevisiae HCS1 (P34243)
   xenobiotic-transporting ATPase (EC 7.6.2.2): Bacillus subtilis bmrA (O06967); Mus musculus Abcb1b (P06795)
   Metalloendopeptidases (EC 3.4.24): Escherichia coli ftsH (P0AAI3)
   Acting on acid anhydrides; involved in cellular and subcellular movement (EC 3.6.4): Caenorhabditis elegans figl-1 (O16299); Escherichia coli rho (P0AG30); Homo sapiens; Mycobacterium tuberculosis rho (P9WHF3); Saccharomyces cerevisiae YEF3 (P16521); Sus scrofa
   catalysing transmembrane movement of substances (EC 3.6.3): Arabidopsis thaliana SMXL4 (Q9SZR3); Bacillus subtilis bmrA (O06967); Plasmodium falciparum
   apyrase (EC 3.6.1.5): Arabidopsis thaliana HSP90-7 (Q9STX5); Canis familiaris HSP90B1 (P41148); Homo sapiens ENTPD3 (O75355), ENTPD2 (Q9Y5L3); Mus musculus Entpd2 (O55026), Entpd3 (Q8BFW6), Entpd8 (Q8K0L2); Rattus norvegicus Entpd8 (Q5DRK1); Saccharomyces cerevisiae HSP82 (P02829); Sus scrofa ENTPD1 (Q9MYU4)
   Phosphoric monoester hydrolases (EC 3.1.3): Escherichia coli cca (P06961); Saccharomyces cerevisiae PMS1 (P14242), MLH1 (P38920)
   Acting on acid anhydrides (EC 3.6): Homo sapiens GET3 (O43681), ABCB7 (O75027); Mycobacterium tuberculosis eccB1 (P9WNR7); Saccharomyces cerevisiae
   H+-exporting ATPase (EC 7.1.2.1): Arabidopsis thaliana AHA2 (P19456)
   microtubule-severing ATPase (EC 5.6.1.1): Homo sapiens SPAST (Q9UBP0); Mus musculus Kif14 (L0N7N1)
   alkaline phosphatase (EC 3.1.3.1): Homo sapiens
   mitogen-activated protein kinase (EC 2.7.11.24): Mus musculus Mapk14 (P47811)
   Phosphoric diester hydrolases (EC 3.1.4): Homo sapiens; Mus musculus Smpdl3a (P70158)
   phospholipid-translocating ATPase (EC 7.6.2.1): Escherichia coli msbA (P60752)
   endopeptidase La (EC 3.4.21.53): Escherichia coli lon (P0A9M0); Thermoplasma acidophilum Ta1081 (Q9HJ89)
   tRNAMet cytidine acetyltransferase (EC 2.3.1.193): Escherichia coli tmcA (P76562)
   vesicle-fusing ATPase (EC 3.6.4.6): Arabidopsis thaliana SKD1 (Q9ZNT0)
   magnesium chelatase (EC 6.6.1.1): Arabidopsis thaliana CHLI1 (P16127), CHLI2 (Q5XF33)
   signal-recognition-particle GTPase (EC 3.6.5.4): Mycobacterium tuberculosis ftsY (P9WGD9)
   Linked to the hydrolysis of a nucleoside triphosphate (EC 7.4.2): Homo sapiens ABCB10 (Q9NRK6)
   BC-type polyamine transporter (EC 7.6.2.11): Escherichia coli potA (P69874)
   protein-secreting ATPase (EC 7.4.2.8): Shigella flexneri sctN (P0A1C1), sctL (Q99PY0)
   adenylylsulfatase (EC 3.6.2.1): Bos taurus
   Phosphotransferases with an alcohol group as acceptor (EC 2.7.1): Saccharomyces cerevisiae
   activators (+): (Glutathione)4[2Fe(III)-2S] cluster; Acetyl-CoA; Actin; Casein; Concanavalin A; DNA; Dextran; Di[3-deoxy-D-manno-octulosonyl]-lipid A; L-Ascorbate; Mg2+; Microtubule; MxiN; N-Octyl-beta-D-glucoside; Ni2+; Peptide; Poly(A); Poly-L-lysine; RNA; Reduced glutathione; Ribosome; Single-stranded DNA; Sodium arsenite; Sulfasalazine; Tubulin dimer; Zinc mesoporphyrin IX; tRNA(Met)
   inhibitors (-): 1-Naphthol-3,6-disulfonic acid; Adenosine 5-O-(3-thiotriphosphate); Azide; Bicozamycin; Dihydrobicyclomycin; F-; GroES; Guanidium chloride; MxiN; N-Benzyl-p-toluenesulfonamide; Suramin; Vanadate; ortho-Vanadate; tRNA
   cofactors: Ca2+; Fe3+; Magnesium chloride; Mg2+; Mn2+; Poly(C); Poly(dA); RNA; RNA (poly(A)); RNA (poly(C)); RNA (poly(U)); Single-stranded DNA; Zn2+; dsRNA; rRNA
147. H2O + AMP <-> NH3 + IMP
   AMP deaminase (EC 3.5.4.6): Arabidopsis thaliana AMPD (O80452); Dictyostelium discoideum amdA (Q54DD0); Homo sapiens AMPD1 (P23109), AMPD3 (Q01432), AMPD2 (Q01433); Pisum sativum
   activators (+): ADP; ATP; Li2SO4; dATP
   inhibitors (-): GTP; Phosphate
148. ATP + Adenylylsulfate <-> ADP + 3'-Phosphoadenylyl sulfate
   adenylyl-sulfate kinase (EC 2.7.1.25): Arabidopsis thaliana APK2 (O49196), APK1 (Q43295), APK4 (Q84JF0), APK3 (Q9SRW7); Homo sapiens PAPSS1 (O43252)
149. H2O + Guanosine 3',5'-bis(diphosphate) <-> Diphosphate + GDP
   guanosine-3',5'-bis(diphosphate) 3'-diphosphatase (EC 3.1.7.2): Mycobacterium tuberculosis relA (P9WHG9)
   activators (+): Ribosome; mRNA; tRNA
   cofactors: Mg2+; Mn2+
150. Phosphate + RNA <-> GDP + RNA
151. H2O + 3',5'-Cyclic AMP <-> AMP
   3',5'-cyclic-nucleotide phosphodiesterase (EC 3.1.4.17): Bos taurus PDE1A (P14100), PDE1B (Q01061); Helicobacter pylori HP_1042 (O25683); Homo sapiens PDE3A (Q14432), PDE10A (Q9Y233); Mus musculus Pde10a (Q8CA95), Pde3a (Q9Z0X4); Rattus norvegicus Pde10a (Q9QYJ6); Thermus thermophilus nrnA (Q5SM25)
   3',5'-cyclic-GMP phosphodiesterase (EC 3.1.4.35): Dictyostelium discoideum pde3 (B0G0Y8); Homo sapiens PDE9A (O76083)
   3',5'-cyclic-AMP phosphodiesterase (EC 3.1.4.53): Dictyostelium discoideum pdsA (P12019), regA (Q23917), pde7 (Q54HY0), Pde4 (Q86H13), pdeE (Q8MM62); Escherichia coli cpdA (P0AEW4); Homo sapiens PDE4A (P27815), PDE11A (Q9HCR9); Pseudomonas aeruginosa cpdA (D4P095); Rattus norvegicus Pde4d (P14270), Pde4b (P14646), PDE4D (Q08499), Pde11a (Q8VID6)
   inorganic diphosphatase (EC 3.6.1.1): Homo sapiens PRUNE1 (Q86TP1)
   activators (+): Follicle-stimulating hormone; Phosphoramidate
   inhibitors (-): 3',5'-Cyclic GMP; 3-Isobutyl-1-methylxanthine; 4-(3-Butoxy-4-methoxybenzyl)-2-imidazolidinone; 7alpha,8alpha-Dihydro-2-[[4-(trifluoromethyl)phenyl]methyl]-5-methyl-7,8-trimethylene-5H-imidazo[2,1-b]purine-4(1H)-one; Chlorate; Cilomilast; Cilostamide; Denbufylline; Dipyridamole; E4021; Erythro-9-(2-hydroxy-3-nonyl)adenine; Hypoxanthine; Ro 20-1724; Roflumilast; Rolipram; Vinpocetine; Zaprinast; p-Nitrophenyl-beta-D-xylopyranoside
   cofactors: Fe2+; Mg2+; Mn2+
152. ATP + RNA <-> Diphosphate + RNA
   RNA-directed RNA polymerase (EC 2.7.7.48): Ebola virus A0A068J9B1, VP35 (X5GXU1); Lassa virus A0A097F4L1; SARS coronavirus rep (P0C6X7); SARS-CoV-2 rep (P0DTD1)
   DNA-directed RNA polymerase (EC 2.7.7.6): Bacillus subtilis yonO (O31945); Escherichia coli
   activators (+): DNA
153. H2O + Deoxyadenosine <-> NH3 + Deoxyinosine
   adenosine deaminase (EC 3.5.4.4): Gallus gallus ADA2 (P84520)
154. ATP <-> Diphosphate + 3',5'-Cyclic AMP
   adenylate cyclase (EC 4.6.1.1): Anabaena sp. cyaB1 (P94181); Dictyostelium discoideum gca (Q553Y7); Euglena gracilis; Homo sapiens ADCY10 (Q96PN6); Ovis aries; Rattus norvegicus Adcy10 (Q9Z286); Spodoptera frugiperda
   activators (+): 12-O-Tetradecanoylphorbol 13-acetate; Ca2+; GTP-gamma-S; Sodium bicarbonate; alpha-Chymotrypsin
   cofactors: Cl-; Hydrogencarbonate; Mg2+; Mn2+
155. Phosphate + RNA <-> ADP + RNA
156. H2O + Guanosine 3'-diphosphate 5'-triphosphate <-> Phosphate + Guanosine 3',5'-bis(diphosphate)
157. ATP + Sulfate <-> Diphosphate + Adenylylsulfate
   sulfate adenylyltransferase (EC 2.7.7.4): Escherichia coli cysD (P21156), cysN (P23845); Homo sapiens PAPSS1 (O43252); Penicillium chrysogenum met3 (Q12650); Saccharomyces cerevisiae; Spinacia oleracea
   inhibitors (-): ADP; AMP; Adenosine 3',5'-bisphosphate; Adenosine 5'-monosulfate; Adenosine 5'-phosphoramidate; Chlorate; NAD+; beta-Fluoro-ADP; beta-Methylene adenylylsulfate
   cofactors: Mg2+
158. Phosphate + RNA <-> RNA + NDP
159. Phosphate + Deoxyadenosine <-> Adenine + 2-Deoxy-D-ribose 1-phosphate
   purine-nucleoside phosphorylase (EC 2.4.2.1): Escherichia coli; Salmonella typhimurium
160. ATP + H2O <-> Diphosphate + AMP
   phosphodiesterase I (EC 3.1.4.1): Rattus norvegicus
   In phosphorous-containing anhydrides (EC 3.6.1): Arabidopsis thaliana NUDT1 (Q9CA40)
   nucleoside-triphosphate diphosphatase (EC 3.6.1.9): Methanocaldococcus jannaschii MJ0226 (Q57679); Mus musculus; Rattus norvegicus
   ATP diphosphatase (EC 3.6.1.8): Mycobacterium smegmatis; Mycobacterium tuberculosis
   cofactors: Mg2+
161. H2O + 3',5'-Cyclic GMP <-> GMP
   3',5'-cyclic-GMP phosphodiesterase (EC 3.1.4.35): Dictyostelium discoideum pde3 (B0G0Y8), pde7 (Q54HY0), pdeD (Q8MLZ3), pdeE (Q8MM62); Homo sapiens PDE9A (O76083), PDE11A (Q9HCR9), PDE10A (Q9Y233); Mus musculus Pde9a (O70628), Pde10a (Q8CA95); Rattus norvegicus Pde5a (O54735), Pde11a (Q8VID6)
   3',5'-cyclic-nucleotide phosphodiesterase (EC 3.1.4.17): Helicobacter pylori; Rattus norvegicus Pde10a (Q9QYJ6); Thermus thermophilus nrnA (Q5SM25)
   inhibitors (-): (S)-BAY73-6691; 3',5'-Cyclic AMP; 3-Isobutyl-1-methylxanthine; 7alpha,8alpha-Dihydro-2-[[4-(trifluoromethyl)phenyl]methyl]-5-methyl-7,8-trimethylene-5H-imidazo[2,1-b]purine-4(1H)-one; Dipyridamole; E4021; Sildenafil; Vinpocetine; Zaprinast
   cofactors: Mg2+; Mn2+
162. GTP + RNA <-> Diphosphate + RNA
   DNA-directed RNA polymerase (EC 2.7.7.6): Bacillus subtilis yonO (O31945); Escherichia coli
   activators (+): DNA
163. GTP <-> Diphosphate + 3',5'-Cyclic GMP
   guanylate cyclase (EC 4.6.1.2): Dictyostelium discoideum gca (Q553Y7), sgcA (Q963L5)
   activators (+): GTP-gamma-S; Mg2+
   inhibitors (-): Ca2+
164. ATP + CO2 + NH3 <-> ADP + Carbamoyl phosphate
   carbamate kinase (EC 2.7.2.2): Enterococcus faecalis arcC1 (P0A2X7), arcC2 (P59625); Mycoplasma arthritidis
   cofactors: Mn2+
165. H2O + P1,P4-Bis(5'-adenosyl) tetraphosphate <-> 2 ADP